Increase, Oxidative Stress leads to Inhibition VEGF/VEGFR pathway
Key event relationship 3286, AOP-Wiki
Upstream event: Increase, Oxidative Stress
Downstream event: Inhibition VEGF/VEGFR pathway

Part of:
- The AOP framework on ROS-mediated oxidative stress induced vascular disrupting effects (AOP 511)